ITSN1
Organism: Homo sapiens
Identifier: Q15811
Protein name: Intersectin-1

Regulation collected from pathway and interaction resources:
1. EPHB2 (Ephrin type-B receptor 2) activates ITSN1 [HPRD, PhosphoPoint, SignaLink3, Wang; PMID 12389031, 23331499]
2. AP2A2+AP2B1+AP2M1+AP2S1 complex activates ITSN1 [SIGNOR; PMID 15496985]
3. GCC1 (GRIP and coiled-coil domain-containing protein 1) activates ITSN1 [SIGNOR; PMID 30540523]
4. Signalling regulators without a cited paper, each acts on ITSN1: TRIM24 [PhosphoPoint]
5. AR (Androgen receptor) regulates transcription of ITSN1 [ARACNe-GTEx, HTRIdb, JASPAR, ReMap, DoRothEA confidence B; PMID 20610535]
6. hsa-miR-194-5p targets the mRNA of ITSN1 [miRTarBase; PMID 24197061]
7. Binding partners, no direction known: AP2A1 [BioGRID, HINT; PMID 28484035, 32203420]; AP2B1 [HINT, IntAct, Lit-BM-17; PMID 33961781, 35044719, 35271311, 18654987, 22558309]; CBL [BioGRID, DOMINO, HINT, IntAct, Lit-BM-17; PMID 16914641, 18654987, 18539136, 21712076]; DISC1 [HPRD, Lit-BM-17, SPIKE; PMID 12812986, 22558309, 17145710]; DNM1 [DOMINO, HINT, HPRD, IntAct, LMPID, Lit-BM-17, SPIKE; PMID 15834155, 18539136, 10373452]; DNM2 [DOMINO, HINT, HPRD, IntAct, LMPID, Lit-BM-17, SPIKE; PMID 15834155, 16696976, 21900206]; EEF1A1 [HPRD, SPIKE; PMID 16169070]; EPS15 [BioGRID, HINT, HPRD, Lit-BM-17; PMID 10064583, 32203420, 10922467, 22558309]; EPS15L1 [HINT, IntAct; PMID 32203420, 33961781, 35271311, 35914814]; HRAS [HPRD, InnateDB; PMID 12970366]; INPPL1 [DOMINO, IntAct, Lit-BM-17, SPIKE; PMID 18692052]; ITSN1 [HINT, Lit-BM-17; PMID 12006984, 22403064, 29887380, 31031201, 21712076, 22558309]; KIF5A [HINT, HPRD, SPIKE; PMID 35914814, 16169070]; LMO4 [HINT, HPRD, SPIKE; PMID 35914814, 15231748]; MRPL20 [HPRD, SPIKE; PMID 16169070]; SCAMP1 [HPRD, SPIKE; PMID 10777571, 16713569]; SMARCC2 [HPRD, SPIKE; PMID 16169070, 16713569]; SNAP25 [HINT, HPRD, Lit-BM-17, SPIKE; PMID 10373452, 35914814, 16874303]; SNX5 [HPRD, SPIKE; PMID 16169070]; SOS1 [DOMINO, HINT, HPRD, InnateDB, IntAct, Lit-BM-17, SPIKE; PMID 10716926, 12970366, 35914814, 15824104, 20936779, 18539136]; STON2 [HPRD, Lit-BM-17; PMID 11381094]; SYNJ1 [HINT, HPRD; PMID 18539136, 35914814, 10373452]; UNC119 [HPRD, SPIKE; PMID 16169070]; WASL [DOMINO, HINT, HPRD, IntAct, SPIKE, Wang; PMID 11584276, 18539136]

Intercellular roles and location: intracellular, plasma membrane
SignaLink pathways: Receptor tyrosine kinase